STXBP1 (syntaxin binding protein 1)
Signalling relations curated in SPIKE. Organism: Homo sapiens.

Upstream: ABL1 regulates (effect not stated) STXBP1 by phosphorylation [Boyle 2007, PMID 17892306] [Colicelli 2010, PMID 20841568]
Interacts with: PLD2 [PMID 14744865]; APP (Y2H) [PMID 17145710]; CDK5 (IP) [PMID 16189514]; PLD1 [PMID 14744865]; STX3 [PMID 17363971]; SNAP25 (IP) [PMID 16189514]